Organism: Homo sapiens
Source: OmniPath curated transcription factor targets

Targets, with the resources that list them (3):
- RIPPLY2 (ripply transcriptional repressor 2): CollecTRI, ExTRI, KEGG-MEDICUS; PMID 17360776
- LFNG (LFNG O-fucosylpeptide 3-beta-N-acetylglucosaminyltransferase): CollecTRI, ExTRI, KEGG-MEDICUS; PMID 15902259
- EPHA4 (EPH receptor A4): CollecTRI, ExTRI, KEGG-MEDICUS, NTNU.Curated; PMID 16728472

Transcription factor: MESP2 (mesoderm posterior bHLH transcription factor 2)
